Nerol (cpd06761) in ModelSEED biochemistry

formula C10H18O, charge 0, mass 154.0; SMILES CC(C)=CCC/C(C)=C\CO; InChIKey GLZPCOQZEFWAFX-YFHOEESVSA-N

Synonyms: (2Z)-3,7-dimethyl-2,6-octadien-1-ol; (2Z)-3,7-dimethylocta-2,6-dien-1-ol; (Z)-3,7-Dimethylocta-2,6-dien-1-ol; (Z)-3,7-dimethyl-2,6-octadien-1-ol; (Z)-3,7-dimethylocta-2,6-dien-1-ol; (Z)-geraniol; 2-cis-3,7-dimethyl-2,6-octadien-1-ol; cis-geraniol

KEGG C09871; MetaCyc CPD-7978; ChEBI 29452

Formed in:
- H2O + Neryl diphosphate => PPi + Nerol (rxn55957)
Consumed in:
- NADP + Nerol <=> NADPH + H+ + Neral (rxn07872, EC 1.1.1.183)
- Nerol => Geranyldiphosphate (rxn11903)
- NAD + Nerol <=> NADH + H+ + Neral (rxn22279)
- NADP + Nerol => NADPH + H+ + 4-isopropylcyclohexenecarbaldehyde (rxn35894, EC 1.1.1.71)
- NAD + Nerol => NADH + H+ + 4-isopropylcyclohexenecarbaldehyde (rxn35895, EC 1.1.1.71)
- NADP + H+ + Nerol <=> NADPH + (R)-(+)-Citronellal (rxn35959, EC 1.1.1.71)
- NAD + H+ + Nerol <=> NADH + (R)-(+)-Citronellal (rxn35960, EC 1.1.1.71)
- NADP + H+ + Nerol <=> NADPH + (S)-(-)-Citronellal (rxn36161, EC 1.1.1.71)
- NAD + H+ + Nerol <=> NADH + (S)-(-)-Citronellal (rxn36162, EC 1.1.1.71)
- NADP + 3 H+ + Nerol <=> NADPH + Decanal (rxn36163, EC 1.1.1.71)
- NAD + 3 H+ + Nerol <=> NADH + Decanal (rxn36164, EC 1.1.1.71)
- NADP + Nerol <=> NADPH + H+ + Geranial (rxn36165, EC 1.1.1.71)
- NAD + Nerol <=> NADH + H+ + Geranial (rxn36166, EC 1.1.1.71)